A biochemical reaction

[Equation]
D-Glucose 6-phosphate <=> 2-Deoxy-scyllo-inosose + Orthophosphate

[Compounds]
  Orthophosphate (C00009, H3PO4)
  D-Glucose 6-phosphate (C00092, C6H13O9P)
  2-Deoxy-scyllo-inosose (C17209, C6H10O5)

[Substrate-product pairs]
  D-Glucose 6-phosphate / 2-Deoxy-scyllo-inosose (RC02334)

[Pathways]
  Neomycin, kanamycin and gentamicin biosynthesis (map00524)
  Biosynthesis of secondary metabolites (map01110)

The reaction described above: D-glucose-6-phosphate phosphate-lyase (2-deoxy-scyllo-inosose-forming)
KEGG reaction R08617

[Enzymes]
  2-deoxy-scyllo-inosose synthase (EC 4.2.3.124)

[Orthologs]
  2-deoxy-scyllo-inosose synthase (btrC, neoC, K13546)

[Comment]
  multi-step reaction

[Cross-references]
  RHEA: 33074

[References]
  Nango E et al. Structure of 2-deoxy-scyllo-inosose synthase, a key enzyme in the biosynthesis of 2-deoxystreptamine-containing aminoglycoside antibiotics, in complex with a mechanism-based inhibitor and NAD+. Proteins 70:517-27 (2008) PMID:17879343
